Organism: Human herpesvirus 2 (strain HG52) (HHV-2) (Human herpes simplex virus 2)

Member: E3 ubiquitin ligase ICP22, gene US1, UniProt P89474
  Location: Host nucleus
  Function: Functions as an E3 ubiquitin ligase and plays a role in the inhibition of innate immunity by preventing IFN-mediated signaling. Induces the ubiquitination and degradation of host STAT1, STAT2 and IRF9, resulting in the blockade of ISGF3 nuclear translocation.

Pathway: protein ubiquitination (protein modification) in Human herpesvirus 2 (strain HG52) (HHV-2) (Human herpes simplex virus 2).
